Eicosapentaenoic Acid
Mus musculus, Comparative Toxicogenomics Database, MeSH D015118

Eicosapentaenoic Acid results in increased expression of mRNA:
- Hmox1, Sqstm1 (PMID 30769081)
- Apln (PMID 20352620)

Eicosapentaenoic Acid results in increased secretion of protein:
- Adipoq (PMID 21164549)
- Apln (PMID 20352620)

Eicosapentaenoic Acid results in decreased expression of mRNA:
- Fasn (PMID 19159447)
- Lep (PMID 15949695)

Eicosapentaenoic Acid results in increased phosphorylation of protein:
- Akt1 (PMID 20352620)

Eicosapentaenoic Acid results in increased activity of protein:
- Ppara (PMID 18489776)

Interactions in context:
- PPARA protein promotes the reaction [Eicosapentaenoic Acid results in increased expression of ABCA1 mRNA] (PMID 18489776)
- PPARA protein promotes the reaction [Eicosapentaenoic Acid results in increased expression of ABCD3 mRNA] (PMID 18489776)
- [Eicosapentaenoic Acid co-treated with procyanidin B3 co-treated with Lipopolysaccharides] results in increased expression of AGER mRNA (PMID 22169119)
- Eicosapentaenoic Acid inhibits the reaction [AGT protein results in increased metabolism of and results in increased abundance of Arachidonic Acid] (PMID 16257180)
- PPARA protein promotes the reaction [Eicosapentaenoic Acid results in increased expression of AKR1B8 mRNA] (PMID 18489776)
- 2-(4-morpholinyl)-8-phenyl-4H-1-benzopyran-4-one inhibits the reaction [Eicosapentaenoic Acid results in increased expression of APLN mRNA] (PMID 20352620)
- Eicosapentaenoic Acid promotes the reaction [INS1 protein results in increased expression of APLN mRNA] (PMID 20352620)
- Eicosapentaenoic Acid promotes the reaction [INS1 protein results in increased secretion of APLN protein] (PMID 20352620)
- [Eicosapentaenoic Acid co-treated with Lipopolysaccharides] results in increased expression of CAT mRNA (PMID 22169119)
- [Eicosapentaenoic Acid co-treated with procyanidin B3 co-treated with Lipopolysaccharides] results in increased expression of CAT mRNA (PMID 22169119)
- Eicosapentaenoic Acid inhibits the reaction [Cyclophosphamide affects the activity of CAT protein] (PMID 20052769)
- [procyanidin B3 co-treated with Eicosapentaenoic Acid] inhibits the reaction [Lipopolysaccharides results in increased expression of CCL2 mRNA] (PMID 22169119)
- [procyanidin B3 co-treated with Eicosapentaenoic Acid] inhibits the reaction [Lipopolysaccharides results in increased expression of CCL5 mRNA] (PMID 22169119)
- [procyanidin B3 co-treated with Eicosapentaenoic Acid] inhibits the reaction [Lipopolysaccharides results in increased expression of CCL7 mRNA] (PMID 22169119)
- [procyanidin B3 co-treated with Eicosapentaenoic Acid] inhibits the reaction [Lipopolysaccharides results in increased expression of CSF2 mRNA] (PMID 22169119)
- CYP1A1 protein affects the susceptibility to Eicosapentaenoic Acid (PMID 22995157)
- PPARA protein promotes the reaction [Eicosapentaenoic Acid results in increased expression of CYP2C29 mRNA] (PMID 18489776)
- PPARA protein promotes the reaction [Eicosapentaenoic Acid results in increased expression of CYP2C65 mRNA] (PMID 18489776)
- PPARA protein promotes the reaction [Eicosapentaenoic Acid results in increased expression of CYP4A10 mRNA] (PMID 18489776)
- PPARA protein promotes the reaction [Eicosapentaenoic Acid results in increased expression of CYP4F16 mRNA] (PMID 18489776)
- [Eicosapentaenoic Acid co-treated with methylmercuric chloride] results in increased expression of DDIT3 mRNA (PMID 30769081)
- Eicosapentaenoic Acid inhibits the reaction [Docosahexaenoic Acids promotes the reaction [methylmercuric chloride results in increased expression of DDIT3 mRNA]] (PMID 30769081)
- Eicosapentaenoic Acid inhibits the reaction [Docosahexaenoic Acids promotes the reaction [methylmercuric chloride results in increased expression of DNAJB9 mRNA]] (PMID 30769081)
- Eicosapentaenoic Acid promotes the reaction [methylmercuric chloride results in increased expression of DNAJB9 mRNA] (PMID 30769081)
- Eicosapentaenoic Acid promotes the reaction [Lipopolysaccharides results in increased expression of FAS mRNA] (PMID 22169119)
- [Eicosapentaenoic Acid co-treated with Lipopolysaccharides] results in increased expression of GCLM mRNA (PMID 22169119)
- [Eicosapentaenoic Acid co-treated with procyanidin B3 co-treated with Lipopolysaccharides] results in increased expression of GCLM mRNA (PMID 22169119)
- PPARA protein promotes the reaction [Eicosapentaenoic Acid results in increased expression of GSTM3 mRNA] (PMID 18489776)
- [Eicosapentaenoic Acid co-treated with procyanidin B3] promotes the reaction [Lipopolysaccharides results in increased expression of HMOX1 mRNA] (PMID 22169119)
- Eicosapentaenoic Acid inhibits the reaction [Docosahexaenoic Acids promotes the reaction [methylmercuric chloride results in increased expression of HMOX1 mRNA]] (PMID 30769081)
- Eicosapentaenoic Acid promotes the reaction [Lipopolysaccharides results in increased expression of HMOX1 mRNA] (PMID 22169119)
- Eicosapentaenoic Acid promotes the reaction [methylmercuric chloride results in increased expression of HMOX1 mRNA] (PMID 30769081)
- PPARA protein promotes the reaction [Eicosapentaenoic Acid results in increased expression of HS3ST1 mRNA] (PMID 18489776)
- [procyanidin B3 co-treated with Eicosapentaenoic Acid] inhibits the reaction [Lipopolysaccharides results in increased expression of IL10 mRNA] (PMID 22169119)
- Eicosapentaenoic Acid analog inhibits the reaction [sym-trinitrobenzene results in increased expression of IL12B mRNA] (PMID 15890784)
- [Eicosapentaenoic Acid co-treated with Lipopolysaccharides] results in increased expression of IL12B mRNA (PMID 22169119)
- Eicosapentaenoic Acid inhibits the reaction [Lipopolysaccharides results in increased expression of IL12B mRNA] (PMID 22169119)
- [procyanidin B3 co-treated with Eicosapentaenoic Acid] inhibits the reaction [Lipopolysaccharides results in increased expression of IL1B mRNA] (PMID 22169119)
- Eicosapentaenoic Acid promotes the reaction [Lipopolysaccharides results in increased expression of IL1RN mRNA] (PMID 22169119)
- [Eicosapentaenoic Acid co-treated with Lipopolysaccharides] results in increased expression of IL2RA mRNA (PMID 22169119)
- Eicosapentaenoic Acid inhibits the reaction [Lipopolysaccharides results in increased expression of IL2RA mRNA] (PMID 22169119)
- [Docosahexaenoic Acids co-treated with Eicosapentaenoic Acid] inhibits the reaction [deoxynivalenol results in increased expression of IL6 mRNA] (PMID 15173396)
- Eicosapentaenoic Acid inhibits the reaction [deoxynivalenol results in increased expression of IL6] (PMID 14690764)
- Eicosapentaenoic Acid inhibits the reaction [deoxynivalenol results in increased expression of IL6 protein] (PMID 16524712)
- [procyanidin B3 co-treated with Eicosapentaenoic Acid] inhibits the reaction [Lipopolysaccharides results in increased expression of IL6 mRNA] (PMID 22169119)
- [LIPC gene mutant form co-treated with LIPG gene mutant form] results in decreased abundance of Eicosapentaenoic Acid (PMID 24777581)
- LIPC gene mutant form results in decreased abundance of Eicosapentaenoic Acid (PMID 24777581)
- [Eicosapentaenoic Acid co-treated with procyanidin B3] inhibits the reaction [Lipopolysaccharides results in increased expression of MAP3K8 mRNA] (PMID 22169119)
- Eicosapentaenoic Acid inhibits the reaction [Lipopolysaccharides results in increased expression of MAP3K8 mRNA] (PMID 22169119)
- Eicosapentaenoic Acid inhibits the reaction [deoxynivalenol results in increased phosphorylation of MAPK1 protein] (PMID 14690764)
- Eicosapentaenoic Acid inhibits the reaction [deoxynivalenol results in increased phosphorylation of MAPK3 protein] (PMID 14690764)
- Eicosapentaenoic Acid inhibits the reaction [deoxynivalenol results in increased phosphorylation of MAPK8 protein] (PMID 14690764)
- Eicosapentaenoic Acid promotes the reaction [[Lipopolysaccharides co-treated with procyanidin B3] results in decreased phosphorylation of MAPK8 protein] (PMID 22169119)
- [Lipopolysaccharides co-treated with Eicosapentaenoic Acid] results in decreased phosphorylation of MAPK8 protein (PMID 22169119)
- procyanidin B3 promotes the reaction [[Lipopolysaccharides co-treated with Eicosapentaenoic Acid] results in decreased phosphorylation of MAPK8 protein] (PMID 22169119)
- Eicosapentaenoic Acid inhibits the reaction [deoxynivalenol results in increased phosphorylation of MAPK9 protein] (PMID 14690764)
- [Eicosapentaenoic Acid co-treated with procyanidin B3] promotes the reaction [Lipopolysaccharides results in increased expression of MSR1 mRNA] (PMID 22169119)
- Eicosapentaenoic Acid promotes the reaction [Lipopolysaccharides results in increased expression of MSR1 mRNA] (PMID 22169119)
- [Eicosapentaenoic Acid co-treated with procyanidin B3] inhibits the reaction [Lipopolysaccharides results in increased expression of NFKB2 mRNA] (PMID 22169119)
- Eicosapentaenoic Acid promotes the reaction [Lipopolysaccharides results in increased expression of NFKBIA mRNA] (PMID 22169119)
- Eicosapentaenoic Acid analog inhibits the reaction [sym-trinitrobenzene results in increased expression of NOS2 mRNA] (PMID 15890784)
- PPARA protein promotes the reaction [Eicosapentaenoic Acid results in decreased expression of SLC13A1 mRNA] (PMID 18489776)
- PPARA protein promotes the reaction [Eicosapentaenoic Acid results in decreased expression of SLC34A2 mRNA] (PMID 18489776)
- PPARA protein promotes the reaction [Eicosapentaenoic Acid results in increased expression of SLC19A3 mRNA] (PMID 18489776)
- PPARA protein promotes the reaction [Eicosapentaenoic Acid results in increased expression of SLC22A5 mRNA] (PMID 18489776)
- PPARA protein promotes the reaction [Eicosapentaenoic Acid results in increased expression of SLC25A20 mRNA] (PMID 18489776)
- PPARA protein promotes the reaction [Eicosapentaenoic Acid results in increased expression of SLC27A4 mRNA] (PMID 18489776)
- Eicosapentaenoic Acid analog inhibits the reaction [sym-trinitrobenzene results in increased expression of PTGS2 mRNA] (PMID 15890784)
- [Lipopolysaccharides co-treated with Eicosapentaenoic Acid] results in increased phosphorylation of RELA protein (PMID 22169119)
- procyanidin B3 inhibits the reaction [[Lipopolysaccharides co-treated with Eicosapentaenoic Acid] results in increased phosphorylation of RELA protein] (PMID 22169119)
- [procyanidin B3 co-treated with Eicosapentaenoic Acid] inhibits the reaction [Lipopolysaccharides results in increased expression of SERPINE1 mRNA] (PMID 22169119)
- [Eicosapentaenoic Acid co-treated with Lipopolysaccharides] results in increased expression of SOCS1 mRNA (PMID 22169119)
- Eicosapentaenoic Acid promotes the reaction [Lipopolysaccharides results in increased expression of SOCS3 mRNA] (PMID 22169119)
- [Eicosapentaenoic Acid co-treated with methylmercuric chloride] results in increased expression of SQSTM1 mRNA (PMID 30769081)
- Eicosapentaenoic Acid inhibits the reaction [[Docosahexaenoic Acids co-treated with methylmercuric chloride] results in increased expression of SQSTM1 mRNA] (PMID 30769081)
- Eicosapentaenoic Acid analog inhibits the reaction [sym-trinitrobenzene results in increased expression of TNF mRNA] (PMID 15890784)
- [TP53 protein mutant form results in increased susceptibility to Niclosamide] which results in increased abundance of Eicosapentaenoic Acid (PMID 30258081)

Effects on cell and tissue processes:
- Eicosapentaenoic Acid inhibits the reaction [[Docosahexaenoic Acids co-treated with methylmercuric chloride] results in increased cell death], in Embryo, Mammalian, Fibroblasts, Cell Line, Transformed (PMID 30769081)
- [Pregnenolone Carbonitrile affects fatty acid metabolic process] which results in increased abundance of Eicosapentaenoic Acid, in Liver (PMID 38971454)
- [Diquat affects icosanoid metabolic process] which results in increased abundance of Eicosapentaenoic Acid, in Kidney (PMID 36851058)
- Eicosapentaenoic Acid results in increased lipid catabolic process, in Embryo, Mammalian, Fibroblasts, Cell Line, Transformed (PMID 30769081)
- [2-chloroethyl ethyl sulfide affects metabolic process] which results in increased abundance of Eicosapentaenoic Acid, in Plasma (PMID 34534560)
- Eicosapentaenoic Acid affects positive regulation of cell death, in Embryo, Mammalian, Cell Line, Tumor (PMID 23552853)
- [diosbulbin B results in increased response to chemical] which results in decreased abundance of Eicosapentaenoic Acid, in Plasma (PMID 32148032)
- [diosbulbin B results in increased response to chemical] which results in increased abundance of Eicosapentaenoic Acid, in Plasma (PMID 32148032)
- Eicosapentaenoic Acid affects response to toxic substance, in Embryo, Mammalian, Cell Line, Tumor (PMID 23552853)
- [[18(R)-hydroxyeicosapentaenoic acid results in increased susceptibility to [Dietary Fats co-treated with Cholesterol, Dietary]] which results in increased unsaturated fatty acid metabolic process] which results in increased abundance of Eicosapentaenoic Acid, in Lung (PMID 34601004)
- [[18(R)-hydroxyeicosapentaenoic acid results in increased susceptibility to Silver Compounds] which results in increased unsaturated fatty acid metabolic process] which results in decreased abundance of Eicosapentaenoic Acid, in Lung (PMID 34601004)
